hsa-miR-339-3p
Homo sapiens, miRTarBase

Content: experimentally tested microRNA to target interactions; genes are those of the organism named

Repressed targets with strong evidence (3):
- NFKB1 (nuclear factor kappa B subunit 1): Western blot; PMID 25695055
- FOXO1 (forkhead box O1): Western blot; PMID 25695055
- MCL1 (MCL1 apoptosis regulator, BCL2 family member): Luciferase reporter assay; PMID 27197185

Weak evidence from CLASH, PMID 23622248 (2):
RPL10A ATP5F1B

Weak evidence from HITS-CLIP, PMID 23313552 (1):
PHLDA2

Weak evidence from PAR-CLIP, PMID 20371350 (1):
- KLHL15 (kelch like family member 15)

Weak evidence from PAR-CLIP, PMID 21572407 (1):
AKIRIN1

Weak evidence from PAR-CLIP, PMID 22291592 (1):
- PITPNM3 (PITPNM family member 3)

Weak evidence from PAR-CLIP, PMID 23592263 (1):
- IGF2 (insulin like growth factor 2)

Weak evidence from PAR-CLIP, PMID 23708386 (1):
HEYL

Weak evidence from PAR-CLIP, PMID 26701625 (3):
MEX3D, SHOX2, WDTC1
